chorismate mutase
KEGG ortholog K04092
Symbol: tyrA1
EC: 5.4.99.5

[Reactions catalysed]
Chorismate <=> Prephenate (R01715)

[Pathways]
Phenylalanine, tyrosine and tryptophan biosynthesis (map00400)
Metabolic pathways (map01100)
Biosynthesis of secondary metabolites (map01110)
Biosynthesis of amino acids (map01230)

[Modules]
Phenylalanine biosynthesis, chorismate => phenylpyruvate => phenylalanine (M00024)
Tyrosine biosynthesis, chorismate => HPP => tyrosine (M00025)
Tyrosine biosynthesis, chorismate => arogenate => tyrosine (M00040)

[Functional classification]
Enzymes > 5. Isomerases > 5.4  Intramolecular transferases > 5.4.99  Transferring other groups > 5.4.99.5  chorismate mutase

[Cross-references]
COG: COG1605
GO: 0004106
